A human disease entry

Genes:
- MYH3 (myosin heavy chain 3)

Pathways:
- Cytoskeleton in muscle cells (hsa04820)
- Cytoskeleton in muscle cells (hsa04820)

Networks:
- Cytoskeleton in muscle cells (nt06539)

This disease is Contractures, pterygia, and spondylocarpotarsal fusion syndrome.
KEGG disease H02717
Category: Congenital malformation

Contractures, pterygia, and spondylocarpotarsal fusion syndrome (CPSFS) is a myosinopathy characterized by contractures of proximal and distal joints, pterygia involving the neck, elbows, fingers, and/or knees, and variable vertebral, carpal, and tarsal fusions. Mutations of MYH3 (myosin heavy chain 3) are responsible for this disease. MYH3 is mainly expressed in embryonic development, as well in the adult regenerative distal muscle tissue.

Classification:
- Human diseases in ICD-11 classification > 20 Developmental anomalies > Multiple developmental anomalies or syndromes > LD26  Syndromes with limb anomalies as a major feature
- Pathway-based classification of diseases > Cellular processes > nt06539  Cytoskeleton in muscle cells

Cross-references:
- ICD-11: LD26.Y
- OMIM: 178110 618469

References:
- He QB et al. Functional assessment of a novel biallelic MYH3 variation causing CPSKF1B (contractures, pterygia, and spondylocarpotarsal fusion syndrome1B). Mol Genet Genomic Med 12:e2401 (2024) doi:10.1002/mgg3.2401
- Zhao S et al. Expanding the mutation and phenotype spectrum of MYH3-associated skeletal disorders. NPJ Genom Med 7:11 (2022) doi:10.1038/s41525-021-00273-x
